Spaca7 (MGI:MGI:1925884)
GO-CAM causal activity model. Organism: Mus musculus.

Annotated activities:
- Spaca7 acts causally upstream of or within negative regulation of cell adhesion [mutant phenotype: PMID 24307706]
- Spaca7 acts causally upstream of or within single fertilization [mutant phenotype: PMID 24307706]
Other statements:
- Spaca7 (located in acrosomal vesicle) [sequence orthology: GO_REF:0000008]